3-Oxopropionyl-CoA (cpd03564) in ModelSEED biochemistry

formula C24H34N7O18P3S, charge -4, mass 834.0; SMILES CC(C)(COP(=O)([O-])OP(=O)([O-])OC[C@H]1O[C@@H](n2cnc3c(N)ncnc32)[C@H](O)[C@@H]1OP(=O)([O-])[O-])[C@@H](O)C(=O)NCCC(=O)NCCSC(=O)CC=O; InChIKey NMEYBPUHJHMRHU-IEXPHMLFSA-J

Synonyms: 3-oxo-propionyl-CoA; 3-oxopropanoyl-CoA; 3-oxopropanoyl-coenzyme A(4-); Malonyl semialdehyde-CoA; malonate semialdehyde-CoA; malonate semialdehyde-coenzyme A

KEGG C05989; MetaCyc CPD-17259, MALONATE_SEMIALDEHYDE-COA; ChEBI 84996; BiGG 3opcoa

Formed in:
- 3-hydroxy-3-(methylsulfanyl)propanoyl-CoA <=> MTTL + 3-Oxopropionyl-CoA (rxn41833)
Consumed in:
- NADPH + O2 + 3-Oxopropionyl-CoA => H2O + NADP + Malonyl-CoA (rxn00535)
- NADPH + H+ + 3-Oxopropionyl-CoA <=> NADP + 3-Hydroxypropanoyl-CoA (rxn03368, EC 1.1.1.-)
- H2O + NADP + 3-Oxopropionyl-CoA => NADPH + 2 H+ + Malonyl-CoA (rxn14318)
- H2O + 3-Oxopropionyl-CoA => CoA + H+ + 3-Oxopropanoate (rxn43858)